Receptor: RET+GFRA4
Organism: Homo sapiens

Ligands in cell-cell communication lists:
- PSPN (Persephin): listed by CellPhoneDB v5, ICELLNET v2; Signaling by RET receptors; ligand-receptor; Growth factor: GDNF family; PMID 9491986